Caption: Multi-functional epidermal growth factor receptor (EGFR)-targeted PIT. (A) In cancer cells, overexpressed EGFRs bind to the corresponding ligands and promote cell growth, proliferation, metastasis, angiogenesis, etc. (B) The administration of PICs targeting EGFR leads to selective accumulation of the PS in the malignant tissue and inhibition of EGFR signaling pathway and induces localized cell death upon irradiation (right panel).
Paper: Photoimmunotherapy of Ovarian Cancer: A Unique Niche in the Management of Advanced Disease. Shubhankar Nath, et al. Cancers (Basel). 2019 Dec;11(12):1887. PMC6966499, F6
Pathway figure: Multi-functional epidermal growth factor receptor (EGFR)-targeted PIT
